# (+)-gamma-cadinene synthase
EC 4.2.3.92
Class: Lyases > Carbon-oxygen lyases > Acting on phosphates
Systematic name: (2E,6E)-farnesyl-diphosphate diphosphate-lyase [(+)-gamma-cadinene-forming]

## Reaction
  (2E,6E)-farnesyl diphosphate = (+)-gamma-cadinene + diphosphate

## Reactions in KEGG
  trans,trans-Farnesyl diphosphate <=> (+)-gamma-Cadinene + Diphosphate (R09892)

## Substrates
  (2E,6E)-farnesyl diphosphate

## Products
  (+)-gamma-cadinene; diphosphate

## Comment
  The cloned enzyme from the melon, Cucumis melo, gave mainly delta- and gamma-cadinene with traces of several other sesquiterpenoids cf. EC 4.2.3.62 (-)-gamma-cadinene synthase [(2Z,6E)-farnesyl diphosphate cyclizing]; EC 4.2.3.13 (+)-delta-cadinene synthase.

## Orthologs
  (+)-gamma-cadinene synthase (CDS, K22059)

## History
  EC 4.2.3.92 created 2011

## References
  Iijima Y et al. The biochemical and molecular basis for the divergent patterns in the biosynthesis of terpenes and phenylpropenes in the peltate glands of three cultivars of basil. Plant Physiol 136:3724-36 (2004) PMID:15516500
  Portnoy V et al. The molecular and biochemical basis for varietal variation in sesquiterpene content in melon (Cucumis melo L.) rinds. Plant Mol Biol 66:647-61 (2008) PMID:18264780
